Pyridoxal 5'-phosphate biosynthesis in Plasmodium falciparum (isolate 3D7)

Class: Cofactor biosynthesis

Member: Pyridoxal 5'-phosphate synthase subunit PDX2, gene PDX2, UniProt Q8IIK4, EC 4.3.3.6, 3.5.1.2
  aldehydo-D-ribose 5-phosphate + D-glyceraldehyde 3-phosphate + L-glutamine = pyridoxal 5'-phosphate + L-glutamate + phosphate + 3 H2O + H(+) [RHEA:31507] PMID:16339145, PMID:22244765
  L-glutamine + H2O = L-glutamate + NH4(+) [RHEA:15889] PMID:15590634, PMID:16339145, PMID:22244765
  Location: Cytoplasm
Member: Pyridoxal 5'-phosphate synthase subunit Pdx1, gene pdx1, UniProt C6KT50, EC 4.3.3.6
  aldehydo-D-ribose 5-phosphate + D-glyceraldehyde 3-phosphate + L-glutamine = pyridoxal 5'-phosphate + L-glutamate + phosphate + 3 H2O + H(+) [RHEA:31507] PMID:16339145, PMID:22244765
  Location: Cytoplasm
  Function: Catalyzes the formation of pyridoxal 5'-phosphate from ribose 5-phosphate (RBP), glyceraldehyde 3-phosphate (G3P) and ammonia. The ammonia is provided by Pdx2. Can also use ribulose 5-phosphate and dihydroxyacetone phosphate as substrates, resulting from enzyme-catalyzed isomerization of RBP and G3P, respectively.
